Phenylketonuria (SMP0000206, PW000119)

Organism: Homo sapiens
Category: Disease

Description:
Phenylketonuria, also called Folling disease, is a rare inborn error of metabolism (IEM) and autosomal recessive disorder that affects the proper processing of phenylalanine caused by a defective phenylalanine hydroxylase. Phenylalanine hydroxylase breaks down phenylalanine from the diet. This disorder is characterized by a large accumulation of phenylalanine in the blood and other tissues. Symptoms of the disorder include behavioural problems, psychiatric disorders and seizures. Treatment eating a diet limiting the intake of phenylalanine is very effective. It is estimated that phenylketonuria affects 1 in 15,000 individuals in the United States.

Proteins:
Phenylalanine--tRNA ligase alpha subunit (FARSA, Q9Y285); L-amino-acid oxidase (IL4I1, Q96RQ9); Aspartate aminotransferase, cytoplasmic (GOT1, P17174); Phenylalanine-4-hydroxylase (PAH, P00439); Tyrosine aminotransferase (TAT, P17735); Phenylalanine--tRNA ligase beta subunit (FARSB, Q9NSD9); Homogentisate 1,2-dioxygenase (HGD, Q93099); 4-hydroxyphenylpyruvate dioxygenase (HPD, P32754); Fumarylacetoacetase (FAH, P16930); Tyrosine--tRNA ligase, cytoplasmic (YARS1, P54577); Maleylacetoacetate isomerase (GSTZ1, O43708)

Metabolites:
4-Fumarylacetoacetic acid; 4-Hydroxyphenylpyruvic acid; 4a-Hydroxytetrahydrobiopterin; Acetoacetic acid; Adenosine monophosphate; Adenosine triphosphate; Ammonia; Carbon dioxide; Fumaric acid; Homogentisic acid; Hydrogen peroxide; L-Glutamic acid; L-Phenylalanine; L-Tyrosine; L-erythro-tetrahydrobiopterin; Maleylacetoacetic acid; Oxoglutaric acid; Oxygen; Phenylpyruvic acid; Pyrophosphate; Water

Reactions:
1. L-Phenylalanine + Oxoglutaric acid <=> Phenylpyruvic acid + L-Glutamic acid; catalysed by Tyrosine aminotransferase (TAT), Aspartate aminotransferase, cytoplasmic (GOT1); in Cytoplasm
2. L-Phenylalanine + tRNA(Phe) + Adenosine triphosphate => Adenosine monophosphate + L-Phenylalanyl-tRNA(Phe) + Pyrophosphate; catalysed by Phenylalanine--tRNA ligase (FARSB, FARSA); EC 6.1.1.20; in Cytoplasm
3. Water + Oxygen + L-Phenylalanine => Phenylpyruvic acid + Hydrogen peroxide + Ammonia; catalysed by L-amino-acid oxidase (IL4I1); EC 1.4.3.2; in Lysosome
4. L-Phenylalanine + Oxygen + L-erythro-tetrahydrobiopterin => L-Tyrosine + 4a-Hydroxytetrahydrobiopterin; catalysed by Phenylalanine-4-hydroxylase (PAH); EC 1.14.16.1; in Cytoplasm
5. Oxoglutaric acid + L-Tyrosine <=> L-Glutamic acid + 4-Hydroxyphenylpyruvic acid; catalysed by Tyrosine aminotransferase (TAT); EC 2.6.1.5; in Cytoplasm
6. Oxygen + 4-Hydroxyphenylpyruvic acid => Homogentisic acid + Carbon dioxide; catalysed by 4-hydroxyphenylpyruvate dioxygenase (HPD); EC 1.13.11.27; in Cytoplasm
7. Oxygen + Homogentisic acid => Maleylacetoacetic acid; catalysed by Homogentisate 1,2-dioxygenase (HGD); EC 1.13.11.5; in Cytoplasm
8. Maleylacetoacetic acid => 4-Fumarylacetoacetic acid; catalysed by Maleylacetoacetate isomerase (GSTZ1); in Cytoplasm
9. Water + 4-Fumarylacetoacetic acid => Acetoacetic acid + Fumaric acid; catalysed by Fumarylacetoacetase (FAH); EC 3.7.1.2; in Cytoplasm
10. Adenosine triphosphate + tRNA(Tyr) + L-Tyrosine => Adenosine monophosphate + L-Tyrosyl-tRNA(Tyr) + Pyrophosphate; catalysed by Tyrosine--tRNA ligase, cytoplasmic (YARS1); EC 6.1.1.1; in Cytoplasm
11. Water + Oxygen + L-Tyrosine => 4-Hydroxyphenylpyruvic acid + Hydrogen peroxide + Ammonia; catalysed by L-amino-acid oxidase (IL4I1); EC 1.4.3.2; in Lysosome

Linked pathways:
Citric Acid Cycle (SMP0000057) via Acetoacetic acid, Fumaric acid; Tyrosine Metabolism (SMP0000006) via L-Tyrosine; Catecholamine Biosynthesis (SMP0000012) via L-Tyrosine

References:
PMID 8828601, PMID 8828602, PMID 10870846, PMID 1671852, PMID 29114196, PMID 1974457, PMID 14702039, PMID 15164054, PMID 12031486, PMID 16029492